Amine and Polyamine Degradation (MetaCyc pathway class)

ModelSEED biochemistry holds 190 reactions in this class.

Broader classes: Degradation/Utilization/Assimilation

Narrower classes: 4-Aminobutanoate Degradation; Allantoin Degradation; Carnitine Degradation; Choline Degradation; Creatinine Degradation; Glycine Betaine Degradation; L-serine Degradation; Methylamine Degradation; N-acetylglucosamine degradation; N-Acetylneuraminate and N-Acetylmannosamine Degradation; Phenylethylamine Degradation; Putrescine Degradation; Spermine and Spermidine Degradation; Urea Degradation

Pathways whose reactions all fall in this class (76):
- γ-butyrobetaine degradation (6 reactions)
- 4-aminobutanoate degradation I (2 reactions)
- 4-aminobutanoate degradation II (2 reactions)
- 4-aminobutanoate degradation III (4 reactions)
- 4-aminobutanoate degradation IV (2 reactions)
- 4-aminobutanoate degradation V (8 reactions)
- acetaldehyde biosynthesis I (1 reactions)
- acetate and ATP formation from acetyl-CoA I (2 reactions)
- allantoin degradation IV (anaerobic) (9 reactions)
- allantoin degradation to glyoxylate I (3 reactions)
- allantoin degradation to glyoxylate II (4 reactions)
- allantoin degradation to glyoxylate III (4 reactions)
- allantoin degradation to ureidoglycolate I (urea producing) (2 reactions)
- allantoin degradation to ureidoglycolate II (ammonia producing) (3 reactions)
- aromatic biogenic amine degradation (bacteria) (8 reactions)
- choline degradation I (2 reactions)
- choline degradation II (2 reactions)
- choline degradation III (1 reactions)
- choline degradation IV (4 reactions)
- choline-O-sulfate degradation (3 reactions)
- creatinine degradation I (4 reactions)
- creatinine degradation II (5 reactions)
- creatinine degradation III (3 reactions)
- D-carnitine degradation I (4 reactions)
- D-carnitine degradation II (6 reactions)
- dopamine degradation (5 reactions)
- ectoine degradation (4 reactions)
- ethanol degradation I (2 reactions)
- ethanolamine utilization (5 reactions)
- GABA shunt (6 reactions)
- glycine betaine biosynthesis I (Gram-negative bacteria) (2 reactions)
- glycine betaine degradation I (9 reactions)
- glycine betaine degradation II (mammalian) (6 reactions)
- glycine biosynthesis I (2 reactions)
- histamine degradation (4 reactions)
- isopropylamine degradation (15 reactions)
- L-carnitine degradation I (5 reactions)
- L-carnitine degradation II (5 reactions)
- L-carnitine degradation III (11 reactions)
- L-glutamate biosynthesis II (3 reactions)
- L-glutamate biosynthesis III (1 reactions)
- L-glutamate degradation I (1 reactions)
- L-glutamate degradation IX (via 4-aminobutanoate) (1 reactions)
- L-glutamate degradation X (3 reactions)
- L-malate degradation II (1 reactions)
- L-serine degradation (3 reactions)
- methylamine degradation I (2 reactions)
- methylamine degradation II (3 reactions)
- N-acetylglucosamine degradation I (3 reactions)
- N-acetylglucosamine degradation II (4 reactions)
- N-acetylneuraminate and N-acetylmannosamine degradation I (4 reactions)
- N-acetylneuraminate and N-acetylmannosamine degradation II (1 reactions)
- phenylacetate degradation I (aerobic) (11 reactions)
- phenylethylamine degradation I (3 reactions)
- phenylethylamine degradation II (3 reactions)
- proline betaine degradation (5 reactions)
- putrescine biosynthesis III (1 reactions)
- putrescine degradation I (2 reactions)
- putrescine degradation II (7 reactions)
- putrescine degradation III (4 reactions)
- putrescine degradation IV (3 reactions)
- putrescine degradation V (2 reactions)
- spermine and spermidine degradation I (7 reactions)
- spermine and spermidine degradation II (5 reactions)
- spermine and spermidine degradation III (2 reactions)
- superpathway of 4-aminobutanoate degradation (3 reactions)
- superpathway of allantoin degradation in plants (7 reactions)
- superpathway of allantoin degradation in yeast (5 reactions)
- superpathway of N-acetylglucosamine, N-acetylmannosamine and N-acetylneuraminate degradation (7 reactions)
- superpathway of ornithine degradation (11 reactions)
- superpathway of phenylethylamine degradation (14 reactions)
- superpathway of trimethylamine degradation (7 reactions)
- triethylamine degradation (6 reactions)
- trimethylamine degradation (4 reactions)
- urea degradation I (2 reactions)
- urea degradation II (1 reactions)